Reaction: L-dehydroascorbic acid (MNXM1108062) + 7-hydroxy-E4-neuroprostane (MNXM166677) + H2O (WATER) = 7-hydroperoxy-H4-neuroprostane (MNXM163697) + H(+) (MNXM1) + L-ascorbate (MNXM727871)
Mass and charge balanced.

The same reaction in each source database:
- BiGG: H2O H2O + Dehydroascorbate + 7-hydroxy-E4-neuroprostane = L-Ascorbate + 7-hydroperoxy-H4-neuroprostane

Names: RE2866

Source identifiers: BiGG RE2866C
MetaNetX MNXR138768
